# CASR-GNAQ-GNB1-GNG2 complex

Organism: Homo sapiens
Source: CORUM
Cell line: in vitro
Purification: electron microscopy
Reference: PMID 37919470

The human calcium-sensing receptor (CaSR) is a class C G protein-coupled receptor (GPCR) responsible for maintaining Ca2+ homeostasis in blood. In normal physiological processes, in response to extracellular stimuli, CaSR can activate multiple intracellular signaling pathways involving Gq, Gi or G12/13 (PMID: 37919470).

Subunits (4):
- GNAQ (G protein subunit alpha q): Guanine nucleotide-binding protein G(q) subunit alpha
- GNB1 (G protein subunit beta 1): Guanine nucleotide-binding protein G(I)/G(S)/G(T) subunit beta-1
- CASR (calcium sensing receptor): Extracellular calcium-sensing receptor
- GNG2 (G protein subunit gamma 2): Guanine nucleotide-binding protein G(I)/G(S)/G(O) subunit gamma-2

Functions: G protein-coupled receptor signaling pathway; parathyroid hormone secretion; calcium ion homeostasis
Disease: Dysfunctions of CaSR can lead to hypercalcaemic and hypocalcaemic disorders (PMID: 37919470).
Drugs: Positive allosteric modulators (PAMs) serving as calcimimetics, namely, cinacalcet, evocalcet and etelcalcetide, were developed as drugs to treat hyperparathyroidism in patients with chronic kidney disease (PMID: 37919470). Cinacalcet, a positive allosteric modulator of the calcium sensing receptor (CaSR) reduces parathyroid hormone (PTH) secretion by increasing the sensitivity of the CaSR on parathyroid cells (PMID: 35041148).
